The Catenin (Catenin) Family (TC 8.A.160)

Transporter Classification Database family. Class 8: Accessory Factors Involved in Transport; subclass 8.A: Auxiliary transport proteins. 8 transport systems.

8.A.160.1.1  p120 catenin (catenin δ-1) (CTND1; CTNND1) of 968 aas and 0 TMSs. During internalization and trafficking, human papillomavirus (HPV) moves from the cell surface to the endosome where the transmembrane protease, gamma-secretase, promotes insertion of the viral L2 capsid protein into the endosome membrane (Harwood et al. 2020).
Example: p120 catenin (catenin δ1) of Homo sapiens
Protein: CTNND1 (O60716) - Catenin delta-1 - Homo sapiens (Human) - Nucleus

8.A.160.1.2  Uncharacterized protein of 1086 aas.
Example: UP of Trypanosoma cruzi
Protein: EKG02849.1 - hypothetical protein TCSYLVIO_006119 - Trypanosoma cruzi

8.A.160.1.3  ARM REPEAT PROTEIN INTERACTING WITH ABF2, ARIA, of 710 aas. At may act as a substrate-specific adapter of an E3 ubiquitin-protein ligase complex (CUL3-RBX1-BTB) which mediates the ubiquitination and subsequent proteasomal degradation of target proteins. It acts as a positive regulator of the ABA response via the modulation of the transcriptional activity of ABF2, a transcription factor which controls ABA-dependent gene expression via the G-box-type ABA-responsive elements. It is a negative regulator of seed germination and young seedling growth (Kim et al. 2004).
Example: ARIA of Arabidopsis thaliana (Mouse-ear cress)
Protein: ARIA (B9DHT4) - ARM REPEAT PROTEIN INTERACTING WITH ABF2 - Arabidopsis thaliana (Mouse-ear cress) - 1 TMS - Nucleus

8.A.160.1.4  Kelch-like protein receptor of 500 aas and possibly 6 or more C-terminal TMSs. It is a component of a cullin-RING-based BCR (BTB-CUL3-RBX1) E3 ubiquitin-protein ligase complex that mediates the ubiquitination of target proteins, such as NPTXR, leading most often to their proteasomal degradation (Jiang et al. 2005). It may be a subunit of AMPA receptors (Matthews et al. 2021).
Example: KLHL2 of Homo sapiens
Protein: KLHL2 (O95198) - Kelch-like protein 2 - Homo sapiens (Human) - 2 TMS - Cytoplasm

8.A.160.1.5  Kelch-like protein 3, KLHL3, of 587 aas and 0-2 N-terminal TMSs. Substrate-specific adapter of a BCR (BTB-CUL3-RBX1) E3 ubiquitin ligase complex that acts as a regulator of ion transport in the distal nephron (Furukawa et al. 2003, Wu and Peng 2013). The BCR(KLHL3) complex acts by mediating ubiquitination of WNK4, an inhibitor of potassium channel KCNJ1, leading to WNK4 degradation (Ohta et al. 2013, Wu and Peng 2013). The BCR(KLHL3) complex also mediates ubiquitination and degradation of CLDN8, a tight-junction protein required for paracellular chloride transport in the kidney. It is involved in chloride-sensitive signaling that turns the potassium switch on (Hoorn and de Baaij 2022).
Example: KLHL3 of Homo sapiens
Protein: KLHL3 (Q9UH77) - Kelch-like protein 3 - Homo sapiens (Human) - Cytoplasm

8.A.160.1.6  Plankophilin-2, PKP2, of 881 aas and 1 central TMS. It is a component of desmosome cell-cell junctions (Todorovic et al. 2014). It is required for cardiac sodium current propagation and electrical synchrony in cardiac myocytes, via ANK3 stabilization and modulation of SCN5A/Nav1.5 localization to cell-cell junctions. It may regulate the localization of GJA1 to gap junctions in intercalated disks of the heart (Fidler et al. 2009). Exercise-induced dysregulation of the adrenergic response in a mouse model of PKP2-arrhythmogenic cardiomyopathy has been documented (van Opbergen et al. 2025).
Example: PKP2 of Homo sapiens
Protein: PKP2 (Q99959) - Plakophilin-2 - Homo sapiens (Human) - 1 TMS - Nucleus

8.A.160.2.1  Catenin beta-1, Ctnnb1, of 781 aas and 0 TMSs. It is a key downstream component of the canonical Wnt signaling pathway (Akiyama et al. 2004). In the absence of Wnt, forms a complex with AXIN1, AXIN2, APC, CSNK1A1 and GSK3B that promotes phosphorylation on N-terminal Ser and Thr residues and ubiquitination of CTNNB1 via BTRC and its subsequent degradation by the proteasome.It is also involved in the regulation of cell adhesion as a component of an E-cadherin:catenin adhesion complex (Yamada et al. 2005; Abe and Takeichi 2008).
Example: Ctnnb1 of Mus musculus
Protein: Ctnnb1 (Q02248) - Catenin beta-1 - Mus musculus (Mouse) - Cytoplasm

8.A.160.3.1  Root phototropism protein 2, RPT2, of 593 aas, possibly with 1 or 2 central TMSs. It is a KAT1 potassium channel regulator required for its accumulation (Locascio et al. 2025). This suggests a role for RPT2 in KAT1 post-translational regulation that may represent a novel connection between light signaling and potassium channel activity.
Example: RPT2 of Arabidopsis thaliana guard cell membranes
Protein: RPT2 (Q682S0) - Root phototropism protein 2 - Arabidopsis thaliana (Mouse-ear cress) - 1 TMS